PARP1 (poly (ADP-ribose) polymerase 1)
Signalling relations curated in SPIKE. Organism: Homo sapiens.

Member of: PARP1-Signalosome (complex); HIF1A-PARP1 (complex); BER complex (complex)
Upstream: CASP3 activates (+) PARP1. Generated from PID catalysis pid_i_200494_activator_1 and reaction (pid_i_200494)
Upstream: APLF activates (+) PARP1 by physical interaction [Kanno 2007, PMID 17396150]
Upstream: ATM regulates (effect not stated) PARP1 by phosphorylation [Matsuoka 2007, PMID 17525332]
Upstream: CASP7 inhibits (-) PARP1 by proteolytic processing [Rodr?guez-Hern?ndez 2006, PMID 16374543]
Upstream: EP300 activates (+) PARP1 by acetylation [Hassa 2005, PMID 16204234]
Upstream: SUMO1 inhibits (-) the regulation of PARP1 by EP300 by sumoylation, acting on PARP1 [Messner 2009, PMID 19622798]
Upstream: SUMO3 inhibits (-) the regulation of PARP1 by EP300 by sumoylation, acting on PARP1 [Messner 2009, PMID 19622798]
Upstream: SSB activates (+) PARP1 by physical interaction [B?rkle 2001, PMID 11536292] [Xu 2008, PMID 18423806]
Upstream: PARG inhibits (-) the regulation of PARP1 by PARP1 by mrna stability, acting on PARP1 [Gao 2007, PMID 17276427]
Upstream: PARP1 inhibits (-) PARP1 by parylation [Gao 2007, PMID 17276427]
Upstream: DSB activates (+) PARP1 by physical interaction [B?rkle 2001, PMID 11536292] [Haince 2008, PMID 18025084]
Upstream: CASP3 inhibits (-) PARP1 by proteolytic processing [Tewari 1995, PMID 7774019]
Downstream: PARP1 activates (+) AMP by indirect [Huang 2009, PMID 18974775]
Downstream: PARP1 inhibits (-) SUPT16H. ADP-rybosylation [Heo 2008, PMID 18406329]
Downstream: PARP1 activates (+) XRCC1 by physical interaction [Harris 2009, PMID 19643912]
Downstream: PARP1 activates (+) APTX by physical interaction [Harris 2009, PMID 19643912]
Downstream: PARP1 inhibits (-) the regulation of chromatin condensation by H1 by mrna stability, acting on H1-1 [Keppler 2008, PMID 18851700]
Downstream: PARP1 activates (+) HIF1A by physical interaction [Elser 2008, PMID 18314489]
Downstream: PARP1 activates (+) CHD4 by physical interaction. The recruitment occurs in a PARP-dependent manner that likely involves CHD4 binding to PARylated proteins, including PARP1 itself, present at damage sites. [Polo 2010, PMID 20693977]
Downstream: PARP1 inhibits (-) TOP1-3'ssDNA by physical interaction, acting on TOP1 [D'Onofrio 2010, PMID 20875401]
Downstream: PARP1 activates (+) DNA repair [Woodhouse 2008, PMID 18468963]
Downstream: PARP1 activates (+) PIAS4 by parylation [Hinz 2010, PMID 20932475]
Downstream: PARP1 activates (+) CHD1L [Gottschalk 2009, PMID 19666485]
Downstream: PARP1 inhibits (-) FACT complex, acting on SUPT16H [Huang 2006, PMID 16682447]
Downstream: PARP1 inhibits (-) KDM5B by physical interaction [Krishnakumar 2010, PMID 20832725]
Downstream: PARP1 activates (+) the regulation of SMC1A by ATM, acting on ATM [Haince 2007, PMID 17428792]
Downstream: PARP1 activates (+) the regulation of TP53 by ATM, acting on ATM [Haince 2007, PMID 17428792]
Downstream: PARP1 activates (+) the regulation of H2AX by ATM, acting on ATM [Haince 2007, PMID 17428792]
Downstream: PARP1 inhibits (-) TOP1 by physical interaction [D'Onofrio 2010, PMID 20875401]
Downstream: PARP1 inhibits (-) AURKB. ADP-ribosylation [Gutierrez 2006, PMID 16647857]
Downstream: PARP1 inhibits (-) PARP1 by parylation [Gao 2007, PMID 17276427]
Downstream: PARP1 activates (+) the regulation of the regulation of Damage processing by LIG3 by H1 by physical interaction, acting on H1-1 [Rosidi 2008, PMID 18250087]
Downstream: PARP1 activates (+) H3, acting on H3C7 [Althaus 1992, PMID 1429884]
Downstream: PARP1 activates (+) H2A, acting on H2AZ1 [Althaus 1992, PMID 1429884]
Downstream: PARP1 activates (+) H4, acting on H4C15 [Althaus 1992, PMID 1429884]
Downstream: PARP1 activates (+) H2B, acting on H2BC11 [Althaus 1992, PMID 1429884]
Downstream: PARP1 activates (+) H1, acting on H1-1 [Hakm? 2008, PMID 18927583]
Downstream: PARP1 activates (+) ATM by phosphorylation [Haince 2008, PMID 18025084] [Aguilar-Quesada 2007, PMID 17459151]
Downstream: PARP1 activates (+) MRE11 by physical interaction [Haince 2008, PMID 18025084]
Downstream: PARP1 activates (+) the regulation of the regulation of Damage processing by LIG3 by H1-2 by transcription regulation, acting on H1-2 [Rosidi 2008, PMID 18250087]
Downstream: PARP1 regulates (effect not stated) TOPBP1 by transcription regulation [Wollmann 2007, PMID 17340632]
Interacts with: IKBKG (Y2H) [PMID 14743216, 17145710]; HNRNPK [PMID 18945670]; RECQL4 [PMID 16949575]; DBP [PMID 15140983]; H2AX (IP) [PMID 20000738]; PRKAB1 (Y2H) [PMID 17145710, 17353931]; APLF [PMID 17396150]; RELA (Y2H) [PMID 14743216, 17145710]; XRCC6 (Y2H) [PMID 17145710]; SSB (CHIP) [PMID 12637553]; ZNF423 (IP) [PMID 16713569]; XRCC5 (Y2H) [PMID 17145710]; WRN (Y2H) [PMID 14734561, 17145710]; XRCC1 (IP) [PMID 9592149, 16713569]; RBM14 (IP) [PMID 16713569]; E2F1 (IP) [PMID 14627987]; IKBKB (Y2H) [PMID 14743216, 17145710, 20301198]; TCF7L2 (Y2H) [PMID 17145710]; TRAF2 (Y2H) [PMID 14743216, 17145710]; TRAF6 (Y2H) [PMID 14743216, 17145710]; TOP1 (Y2H) [PMID 14699148, 15911331, 17145710]; TP53 (IP) [PMID 12898523, 16713569]; IKBKE (Y2H) [PMID 17145710, 17353931]; CENPB (IP) [PMID 16713569]; PARP1 [PMID 14734561]
Interacts with: PARP1 [PMID 14734561]; APTX (IP) [PMID 15044383, 15555565, 16713569]; NFKB2 (Y2H) [PMID 14743216, 17145710]